BACE1 (beta-site APP-cleaving enzyme 1)
Signalling relations curated in SPIKE. Organism: Homo sapiens.

Upstream: MIR29B1 inhibits (-) BACE1 [Hebert 2008, PMID 18434550]
Upstream: MIR29A inhibits (-) BACE1 [Hebert 2008, PMID 18434550]
Upstream: mir-9 inhibits (-) BACE1 [Hebert 2008, PMID 18434550]
Downstream: BACE1 activates (+) APP by proteolytic processing [Morris 2010, PMID 20418918]
Downstream: BACE1 regulates (effect not stated) APP. Extracted automatically from Kegg XML filespath:hsa05010